LPS lipid A biosynthesis in Latilactobacillus sakei subsp. sakei (strain 23K) (Lactobacillus sakei subsp. sakei)

Class: Bacterial outer membrane biogenesis

Member: Bifunctional protein GlmU, gene glmU (LCA_1648), UniProt Q38V29, EC 2.7.7.23, 2.3.1.157
  alpha-D-glucosamine 1-phosphate + acetyl-CoA = N-acetyl-alpha-D-glucosamine 1-phosphate + CoA + H(+) [RHEA:13725]
  N-acetyl-alpha-D-glucosamine 1-phosphate + UTP + H(+) = UDP-N-acetyl-alpha-D-glucosamine + diphosphate [RHEA:13509]
  Cofactors: Mg(2+)
  Location: Cytoplasm
  Function: Catalyzes the last two sequential reactions in the de novo biosynthetic pathway for UDP-N-acetylglucosamine (UDP-GlcNAc). The C-terminal domain catalyzes the transfer of acetyl group from acetyl coenzyme A to glucosamine-1-phosphate (GlcN-1-P) to produce N-acetylglucosamine-1-phosphate (GlcNAc-1-P), which is converted into UDP-GlcNAc by the transfer of uridine 5-monophosphate (from uridine 5-triphosphate), a reaction catalyzed by the N-terminal domain.
  Evidence for the pathway: by sequence model
